Tetrahydrofolate interconversion in Leptothrix cholodnii (strain ATCC 51168 / LMG 8142 / SP-6) (Leptothrix discophora (strain SP-6))

Class: One-carbon metabolism

Member: Serine hydroxymethyltransferase, gene glyA (Lcho_2927), UniProt B1XYE7, EC 2.1.2.1
  (6R)-5,10-methylene-5,6,7,8-tetrahydrofolate + glycine + H2O = (6S)-5,6,7,8-tetrahydrofolate + L-serine [RHEA:15481]
  Cofactors: pyridoxal 5'-phosphate
  Location: Cytoplasm
  Function: Catalyzes the reversible interconversion of serine and glycine with tetrahydrofolate (THF) serving as the one-carbon carrier. This reaction serves as the major source of one-carbon groups required for the biosynthesis of purines, thymidylate, methionine, and other important biomolecules. Also exhibits THF-independent aldolase activity toward beta-hydroxyamino acids, producing glycine and aldehydes, via a retro-aldol mechanism.
  Evidence for the pathway: by sequence model
